Tap2: innate immunity interactions
Curated in InnateDB. Organism: Mus musculus.

Ep300 interacts with Tap2 (physical association; Tap2 dna). chromatin immunoprecipitation assay, fibroblast, embryonic fibroblast cell line, PMID 20663889
Tap2 interacts with E2f1 (physical association; Tap2 dna). chromatin immunoprecipitation assay, fibroblast, embryonic fibroblast cell line, PMID 20663889